The Conantokin (Conantokin) Family (TC 8.B.35)

Transporter Classification Database family. Class 8: Accessory Factors Involved in Transport; subclass 8.B: Ribosomally synthesized protein/peptide toxins/agonists that target channels and carriers.

The Conantokin (Conantokin) Family Conus venoms contain a diversity of pharmacologically active small peptides. Their targets are ion channels and receptors in the neuromuscular system. The venom of Conus geographus contains high-affinity peptides that act on voltage-sensitive calcium channels, sodium channels, N-methyl-D-aspartate (NMDA) receptors, acetylcholine receptors, and vasopressin receptors; many more peptides with still uncharacterized receptor targets are present in this venom. It seems that the Conus species (approximately 500 known) will each use a distinctive assortment of peptides and that the pharmacological diversity in Conus venoms may be comparable to that of plant alkaloids or secondary metabolites of microorganisms. The cone snails may generate this diverse spectrum of venom peptides by a "fold-lock-cut" synthetic pathway. These peptides are specific enough to discriminate effectively between closely related receptor subtypes and can be used for structure-function correlations (Olivera et al. 1990).